Somatic cells
Organism: Homo sapiens
Source: UniProt tissue, tissue

Members (3):
RHOXF1, RHOXF2, RHOXF2B